Air Pollutants (part 5 of 72)
Homo sapiens, Comparative Toxicogenomics Database, MeSH D000393

- [Air Pollutants results in increased abundance of Ozone] which affects the expression of ARID1B mRNA (PMID 35430440)
- [Air Pollutants results in increased abundance of Ozone] which affects the expression of ARID3A mRNA (PMID 35430440)
- [Air Pollutants results in increased abundance of [Acrolein co-treated with methacrylaldehyde co-treated with alpha-pinene co-treated with Ozone]] which results in increased expression of ARID4B mRNA (PMID 32699268)
- [Air Pollutants results in increased abundance of [Acrolein co-treated with methacrylaldehyde co-treated with alpha-pinene co-treated with Ozone]] which results in decreased expression of ARID5A mRNA (PMID 32699268)
- [Air Pollutants results in increased abundance of Particulate Matter analog] which results in decreased expression of ARID5B mRNA (PMID 38156290)
- [Air Pollutants results in increased abundance of Particulate Matter] which results in decreased expression of ARID5B mRNA (PMID 38156290)
- [Air Pollutants results in increased abundance of Particulate Matter] which results in increased expression of ARID5B mRNA (PMID 37586242)
- [Air Pollutants results in increased abundance of Ozone] which affects the expression of ARIH1 mRNA (PMID 35430440)
- [Air Pollutants results in increased abundance of [Acrolein co-treated with methacrylaldehyde co-treated with alpha-pinene co-treated with Ozone]] which results in increased expression of ARIH2 mRNA (PMID 32699268)
- [Air Pollutants results in increased abundance of Particulate Matter] which results in increased expression of ARIH2 mRNA (PMID 38156290)
- [Air Pollutants results in increased abundance of Particulate Matter] which results in decreased expression of ARL1 mRNA (PMID 37586242)
- [Air Pollutants results in increased abundance of Ozone] which affects the expression of ARL10 mRNA (PMID 35430440)
- [Air Pollutants results in increased abundance of Particulate Matter] which results in increased expression of ARL10 mRNA (PMID 38156290)
- [Air Pollutants results in increased abundance of Particulate Matter] which results in decreased expression of ARL13B mRNA (PMID 37586242)
- [Air Pollutants results in increased abundance of Particulate Matter] which results in decreased expression of ARL14EP mRNA (PMID 37586242)
- [Air Pollutants results in increased abundance of Ozone] which affects the expression of ARL15 mRNA (PMID 35430440)
- [Air Pollutants results in increased abundance of Particulate Matter] which results in decreased expression of ARL15 mRNA (PMID 38156290)
- [Smoke results in increased abundance of Air Pollutants] which results in increased expression of ARL3 mRNA (PMID 38245732)
- [Air Pollutants results in increased abundance of Particulate Matter] which results in decreased expression of ARL4A mRNA (PMID 37586242)
- [[Coal results in increased abundance of Smoke] which results in increased abundance of Air Pollutants] which results in decreased expression of ARL5A mRNA (PMID 26468118)
- [Air Pollutants results in increased abundance of [Acrolein co-treated with methacrylaldehyde co-treated with alpha-pinene co-treated with Ozone]] which results in decreased expression of ARL5B mRNA (PMID 32699268)
- [Air Pollutants results in increased abundance of Particulate Matter] which results in increased expression of ARL5B mRNA (PMID 38156290)
- [Smoke results in increased abundance of Air Pollutants] which results in decreased expression of ARL5B mRNA (PMID 38245732)
- [Air Pollutants results in increased abundance of Particulate Matter] which results in decreased expression of ARL6 mRNA (PMID 37586242)
- [Smoke results in increased abundance of Air Pollutants] which results in increased expression of ARL6 mRNA (PMID 38245732)
- [Air Pollutants results in increased abundance of Particulate Matter] which results in decreased expression of ARL6IP1 mRNA (PMID 37586242, 38156290)
- [Air Pollutants results in increased abundance of [Acrolein co-treated with methacrylaldehyde co-treated with alpha-pinene co-treated with Ozone]] which results in increased expression of ARL6IP4 mRNA (PMID 32699268)
- [Air Pollutants results in increased abundance of Ozone] which affects the expression of ARL6IP4 mRNA (PMID 35430440)
- [Air Pollutants results in increased abundance of Ozone] which affects the expression of ARL6IP5 mRNA (PMID 35430440)
- [Air Pollutants results in increased abundance of Particulate Matter] which results in decreased expression of ARL6IP5 mRNA (PMID 37586242, 38156290)
- [Smoke results in increased abundance of Air Pollutants] which results in decreased expression of ARL6IP5 mRNA (PMID 38245732)
- [Air Pollutants results in increased abundance of Particulate Matter] which results in increased expression of ARL8A mRNA (PMID 37586242)
- [Air Pollutants results in increased abundance of [Acrolein co-treated with methacrylaldehyde co-treated with alpha-pinene co-treated with Ozone]] which results in increased oxidation of ARL8B mRNA (PMID 32699268)
- [Air Pollutants results in increased abundance of Particulate Matter] which results in decreased expression of ARL8B mRNA (PMID 37586242)
- [Smoke results in increased abundance of Air Pollutants] which results in decreased expression of ARL8B mRNA (PMID 38245732)
- [Air Pollutants results in increased abundance of Particulate Matter analog] which results in decreased expression of ARLN mRNA (PMID 38156290)
- [Air Pollutants results in increased abundance of Particulate Matter] which results in decreased expression of ARLN mRNA (PMID 37586242, 38156290)
- [Air Pollutants results in increased abundance of Particulate Matter] which results in decreased expression of ARMC1 mRNA (PMID 37586242)
- [Air Pollutants results in increased abundance of Particulate Matter] which results in decreased expression of ARMC10 mRNA (PMID 37586242)
- [Smoke results in increased abundance of Air Pollutants] which results in increased expression of ARMC3 mRNA (PMID 38245732)
- [Air Pollutants results in increased abundance of Ozone] which affects the expression of ARMC5 mRNA (PMID 35430440)
- [Smoke results in increased abundance of Air Pollutants] which results in increased expression of ARMC9 mRNA (PMID 38245732)
- [Air Pollutants results in increased abundance of Particulate Matter] which results in decreased expression of ARMCX1 mRNA (PMID 37586242)
- [Air Pollutants results in increased abundance of [Acrolein co-treated with methacrylaldehyde co-treated with alpha-pinene co-treated with Ozone]] which results in decreased expression of ARMCX2 mRNA (PMID 32699268)
- [Air Pollutants results in increased abundance of Particulate Matter] which results in decreased expression of ARMCX2 mRNA (PMID 37586242)
- [Air Pollutants results in increased abundance of Particulate Matter] which results in increased expression of ARMCX2 mRNA (PMID 38156290)
- [Air Pollutants results in increased abundance of Particulate Matter] which results in decreased expression of ARMCX3 mRNA (PMID 37586242)
- [Air Pollutants results in increased abundance of Particulate Matter] which results in increased expression of ARMCX3 mRNA (PMID 38156290)
- [Smoke results in increased abundance of Air Pollutants] which results in decreased expression of ARMCX5 mRNA (PMID 38245732)
- [Air Pollutants results in increased abundance of [Acrolein co-treated with methacrylaldehyde co-treated with alpha-pinene co-treated with Ozone]] which results in decreased expression of ARNT mRNA (PMID 32699268)
- [Smoke results in increased abundance of Air Pollutants] which results in increased expression of ARNT mRNA (PMID 38245732)
- [Air Pollutants results in increased abundance of Particulate Matter] which results in decreased expression of ARNTL2 mRNA (PMID 37586242)
- [Air Pollutants results in increased abundance of Ozone] which affects the expression of ARPC1A mRNA (PMID 35430440)
- [Air Pollutants results in increased abundance of Particulate Matter] which results in decreased expression of ARPC1A mRNA (PMID 37586242)
- [Air Pollutants results in increased abundance of [Acrolein co-treated with methacrylaldehyde co-treated with alpha-pinene co-treated with Ozone]] which results in increased oxidation of ARPC1B mRNA (PMID 32699268)
- [Air Pollutants results in increased abundance of Particulate Matter] which results in decreased expression of ARPC1B mRNA (PMID 37586242)
- [Air Pollutants results in increased abundance of Particulate Matter] which results in decreased expression of ARPC2 mRNA (PMID 37586242)
- [Smoke results in increased abundance of Air Pollutants] which results in decreased expression of ARPC4 mRNA (PMID 38245732)
- [Air Pollutants results in increased abundance of Ozone] which affects the expression of ARPC5 mRNA (PMID 35430440)
- [Air Pollutants results in increased abundance of Particulate Matter] which results in decreased expression of ARPC5 mRNA (PMID 38156290)
- [Air Pollutants results in increased abundance of [Acrolein co-treated with methacrylaldehyde co-treated with alpha-pinene co-treated with Ozone]] which results in decreased expression of ARPC5L mRNA (PMID 32699268)
- [Air Pollutants results in increased abundance of [Acrolein co-treated with methacrylaldehyde co-treated with alpha-pinene co-treated with Ozone]] which results in increased oxidation of ARPIN-AP3S2 mRNA (PMID 32699268)
- [Air Pollutants results in increased abundance of [Acrolein co-treated with methacrylaldehyde co-treated with alpha-pinene co-treated with Ozone]] which results in increased expression of ARPP19 mRNA (PMID 32699268)
- [Air Pollutants results in increased abundance of Particulate Matter] which results in decreased expression of ARRB1 mRNA (PMID 38156290)
- [Air Pollutants results in increased abundance of [Acrolein co-treated with methacrylaldehyde co-treated with alpha-pinene co-treated with Ozone]] which results in increased oxidation of ARRB2 mRNA (PMID 32699268)
- [Air Pollutants results in increased abundance of Particulate Matter] which results in increased expression of ARRB2 mRNA (PMID 37586242)
- [Air Pollutants results in increased abundance of Ozone] which affects the expression of ARRDC1 mRNA (PMID 35430440)
- [Air Pollutants results in increased abundance of Particulate Matter analog] which results in decreased expression of ARRDC2 mRNA (PMID 38156290)
- [Air Pollutants results in increased abundance of Particulate Matter] which results in decreased expression of ARRDC2 mRNA (PMID 38156290)
- [Air Pollutants results in increased abundance of Particulate Matter] which results in decreased expression of ARRDC3 mRNA (PMID 37586242)
- [[Coal results in increased abundance of Smoke] which results in increased abundance of Air Pollutants] which results in decreased expression of ARRDC3 mRNA (PMID 26468118)
- [Smoke results in increased abundance of Air Pollutants] which results in decreased expression of ARRDC3 mRNA (PMID 38245732)
- [Air Pollutants results in increased abundance of Particulate Matter analog] which results in increased expression of ARRDC4 mRNA (PMID 38156290)
- [Air Pollutants results in increased abundance of Particulate Matter] which results in decreased expression of ARRDC4 mRNA (PMID 37586242)
- [Air Pollutants results in increased abundance of Particulate Matter] which results in increased expression of ARRDC4 mRNA (PMID 38156290)
- [Air Pollutants results in increased abundance of Ozone] which affects the expression of ARSA mRNA (PMID 35430440)
- [Air Pollutants results in increased abundance of Ozone] which affects the expression of ARSG mRNA (PMID 35430440)
- [Air Pollutants results in increased abundance of Particulate Matter analog] which results in increased expression of ARSI mRNA (PMID 38156290)
- [Air Pollutants results in increased abundance of Particulate Matter] which results in decreased expression of ARSJ mRNA (PMID 37586242)
- [Air Pollutants results in increased abundance of Particulate Matter analog] which results in increased expression of ARTN mRNA (PMID 38156290)
- [Air Pollutants results in increased abundance of Particulate Matter] which results in increased expression of ARTN mRNA (PMID 37586242, 38156290)
- [Air Pollutants results in increased abundance of [Acrolein co-treated with methacrylaldehyde co-treated with alpha-pinene co-treated with Ozone]] which results in increased expression of and results in increased oxidation of ARVCF mRNA (PMID 32699268)
- [Air Pollutants results in increased abundance of [Acrolein co-treated with methacrylaldehyde co-treated with alpha-pinene co-treated with Ozone]] which results in increased expression of ASAH1 mRNA (PMID 32699268)
- [Smoke results in increased abundance of Air Pollutants] which results in decreased expression of ASAH1 mRNA (PMID 38245732)
- [Air Pollutants results in increased abundance of Particulate Matter analog] which results in increased expression of ASAH2B mRNA (PMID 38156290)
- [Smoke results in increased abundance of Air Pollutants] which results in increased expression of ASAP1 mRNA (PMID 38245732)
- [Air Pollutants results in increased abundance of Particulate Matter] which results in decreased expression of ASAP2 mRNA (PMID 37586242)
- [Smoke results in increased abundance of Air Pollutants] which results in decreased expression of ASAP2 mRNA (PMID 38245732)
- [Air Pollutants results in increased abundance of [Acrolein co-treated with methacrylaldehyde co-treated with alpha-pinene co-treated with Ozone]] which results in decreased expression of ASB1 mRNA (PMID 32699268)
- [Air Pollutants results in increased abundance of Particulate Matter analog] which results in increased expression of ASB1 mRNA (PMID 38156290)
- [Air Pollutants results in increased abundance of Particulate Matter] which results in increased expression of ASB1 mRNA (PMID 38156290)
- [Air Pollutants results in increased abundance of Particulate Matter] which results in decreased expression of ASB13 mRNA (PMID 37586242)
- [[Coal results in increased abundance of Smoke] which results in increased abundance of Air Pollutants] which results in increased expression of ASB16 mRNA (PMID 26468118)
- [Air Pollutants results in increased abundance of Ozone] which affects the expression of ASB2 mRNA (PMID 35430440)
- [Air Pollutants results in increased abundance of Ozone] which affects the expression of ASB8 mRNA (PMID 35430440)
- [Air Pollutants results in increased abundance of Particulate Matter] which results in decreased expression of ASB8 mRNA (PMID 37586242)
- [Air Pollutants results in increased abundance of Particulate Matter analog] which results in decreased expression of ASB9 mRNA (PMID 38156290)
- [Air Pollutants results in increased abundance of Particulate Matter] which results in decreased expression of ASB9 mRNA (PMID 38156290)
- [Air Pollutants results in increased abundance of Particulate Matter] which results in decreased expression of ASCC1 mRNA (PMID 37586242)
- [Air Pollutants results in increased abundance of Particulate Matter] which results in increased expression of ASCC2 mRNA (PMID 38200189)
- [Air Pollutants results in increased abundance of Particulate Matter] which results in increased expression of ASCL2 mRNA (PMID 37586242)
- [[Coal results in increased abundance of Smoke] which results in increased abundance of Air Pollutants] which results in increased expression of ASCL3 mRNA (PMID 26468118)
- [Air Pollutants results in increased abundance of Particulate Matter] which results in decreased expression of ASF1A mRNA (PMID 37586242)
- [Air Pollutants results in increased abundance of Particulate Matter] which results in decreased expression of ASIC1 mRNA (PMID 38156290)
- [Air Pollutants results in increased abundance of Particulate Matter analog] which results in increased expression of ASNS mRNA (PMID 38156290)
- [Air Pollutants results in increased abundance of Particulate Matter] which results in increased expression of ASNS mRNA (PMID 38156290)
- [Air Pollutants results in increased abundance of [Acrolein co-treated with methacrylaldehyde co-treated with alpha-pinene co-treated with Ozone]] which results in increased oxidation of ASNSD1 mRNA (PMID 32699268)
- [Air Pollutants results in increased abundance of Particulate Matter] which results in decreased expression of ASNSD1 mRNA (PMID 37586242)
- [Smoke results in increased abundance of Air Pollutants] which results in decreased expression of ASPH mRNA (PMID 38245732)
- [Air Pollutants results in increased abundance of Particulate Matter] which results in decreased expression of ASPM mRNA (PMID 38156290)
- [Air Pollutants results in increased abundance of Particulate Matter] which results in increased expression of ASPSCR1 mRNA (PMID 37586242)
- [Air Pollutants results in increased abundance of Ozone] which affects the expression of ASXL2 mRNA (PMID 35430440)
- [Air Pollutants results in increased abundance of Ozone] which affects the expression of ATAD1 mRNA (PMID 35430440)
- [Air Pollutants results in increased abundance of Particulate Matter] which results in decreased expression of ATAD1 mRNA (PMID 37586242)
- [[Coal results in increased abundance of Smoke] which results in increased abundance of Air Pollutants] which results in decreased expression of ATAD1 mRNA (PMID 26468118)
- [Air Pollutants results in increased abundance of Ozone] which affects the expression of ATAD2B mRNA (PMID 35430440)
- [Air Pollutants results in increased abundance of [Acrolein co-treated with methacrylaldehyde co-treated with alpha-pinene co-treated with Ozone]] which results in decreased expression of ATAD3A mRNA (PMID 32699268)
- [Air Pollutants results in increased abundance of Particulate Matter] which results in decreased expression of ATAD3B mRNA (PMID 38156290)
- [Air Pollutants results in increased abundance of Particulate Matter] which results in increased expression of ATAD3C mRNA (PMID 37586242)
- [Smoke results in increased abundance of Air Pollutants] which results in decreased expression of ATAD5 mRNA (PMID 38245732)
- [Air Pollutants results in increased abundance of [Acrolein co-treated with methacrylaldehyde co-treated with alpha-pinene co-treated with Ozone]] which results in decreased expression of ATE1 mRNA (PMID 32699268)
- [Air Pollutants results in increased abundance of Particulate Matter] which results in decreased expression of ATF1 mRNA (PMID 37586242)
- [Air Pollutants results in increased abundance of [Acrolein co-treated with methacrylaldehyde co-treated with alpha-pinene co-treated with Ozone]] which results in increased oxidation of ATF2 mRNA (PMID 32699268)
- [Air Pollutants results in increased abundance of Particulate Matter analog] which results in increased expression of ATF3 mRNA (PMID 38156290)
- [Air Pollutants results in increased abundance of Particulate Matter] which results in increased expression of ATF3 mRNA (PMID 37586242, 38156290)
- [Air Pollutants results in increased abundance of Particulate Matter] which results in increased expression of ATF6B mRNA (PMID 37586242)
- [Smoke results in increased abundance of Air Pollutants] which results in increased expression of ATF6B mRNA (PMID 38245732)
- [Air Pollutants results in increased abundance of [Acrolein co-treated with methacrylaldehyde co-treated with alpha-pinene co-treated with Ozone]] which results in increased oxidation of ATF7IP mRNA (PMID 32699268)
- [Air Pollutants results in increased abundance of Particulate Matter] which results in increased expression of ATG101 mRNA (PMID 38156290)
- [Air Pollutants results in increased abundance of Particulate Matter] which results in decreased expression of ATG12 mRNA (PMID 37586242)
- [Air Pollutants results in increased abundance of [Acrolein co-treated with methacrylaldehyde co-treated with alpha-pinene co-treated with Ozone]] which results in increased oxidation of ATG14 mRNA (PMID 32699268)
- [Air Pollutants results in increased abundance of Ozone] which affects the expression of ATG14 mRNA (PMID 35430440)
- [Air Pollutants results in increased abundance of [Acrolein co-treated with methacrylaldehyde co-treated with alpha-pinene co-treated with Ozone]] which results in decreased expression of ATG16L2 mRNA (PMID 32699268)
- [Air Pollutants results in increased abundance of Ozone] which affects the expression of ATG16L2 mRNA (PMID 35430440)
- [Air Pollutants results in increased abundance of Particulate Matter] which results in increased expression of ATG16L2 mRNA (PMID 37586242)
- [Air Pollutants results in increased abundance of [Acrolein co-treated with methacrylaldehyde co-treated with alpha-pinene co-treated with Ozone]] which results in decreased expression of ATG2A mRNA (PMID 32699268)
- [Air Pollutants results in increased abundance of Ozone] which affects the expression of ATG2A mRNA (PMID 35430440)
- [Air Pollutants results in increased abundance of Particulate Matter] which results in decreased expression of ATG4A mRNA (PMID 37586242)
- [Air Pollutants results in increased abundance of [Acrolein co-treated with methacrylaldehyde co-treated with alpha-pinene co-treated with Ozone]] which results in increased oxidation of ATG4B mRNA (PMID 32699268)
- [Smoke results in increased abundance of Air Pollutants] which results in decreased expression of ATG4C mRNA (PMID 38245732)
- [Air Pollutants results in increased abundance of Particulate Matter analog] which results in decreased expression of ATG4D mRNA (PMID 38156290)
- [Air Pollutants results in increased abundance of [Acrolein co-treated with methacrylaldehyde co-treated with alpha-pinene co-treated with Ozone]] which results in decreased expression of ATG5 mRNA (PMID 32699268)
- [Air Pollutants results in increased abundance of Ozone] which affects the expression of ATG7 mRNA (PMID 35430440)
- [Air Pollutants results in increased abundance of Ozone] which affects the expression of ATG9A mRNA (PMID 35430440)
- [Air Pollutants results in increased abundance of Particulate Matter] which results in increased expression of ATG9B mRNA (PMID 37586242)
- [Smoke results in increased abundance of Air Pollutants] which results in increased expression of ATG9B mRNA (PMID 38245732)
- [Air Pollutants results in increased abundance of Particulate Matter] which results in decreased expression of ATL1 mRNA (PMID 37586242)
- [Air Pollutants results in increased abundance of [Acrolein co-treated with methacrylaldehyde co-treated with alpha-pinene co-treated with Ozone]] which results in increased expression of ATL3 mRNA (PMID 32699268)
- [Air Pollutants results in increased abundance of Ozone] which affects the expression of ATL3 mRNA (PMID 35430440)
- [Smoke results in increased abundance of Air Pollutants] which results in decreased expression of ATL3 mRNA (PMID 38245732)
- [Air Pollutants results in increased abundance of [Acrolein co-treated with methacrylaldehyde co-treated with alpha-pinene co-treated with Ozone]] which results in increased oxidation of ATM mRNA (PMID 32699268)
- [Air Pollutants results in increased abundance of Particulate Matter] which results in decreased expression of ATM mRNA (PMID 26298100)
- [Air Pollutants results in increased abundance of Ozone] which affects the expression of ATMIN mRNA (PMID 35430440)
- [Air Pollutants results in increased abundance of Particulate Matter] which results in increased expression of ATN1 mRNA (PMID 37586242)
- [Air Pollutants results in increased abundance of Particulate Matter analog] which results in decreased expression of ATOH8 mRNA (PMID 38156290)
- [Air Pollutants results in increased abundance of Particulate Matter] which results in decreased expression of ATOH8 mRNA (PMID 38156290)
- [Smoke results in increased abundance of Air Pollutants] which results in decreased expression of ATOH8 mRNA (PMID 38245732)
- [Air Pollutants results in increased abundance of [Acrolein co-treated with methacrylaldehyde co-treated with alpha-pinene co-treated with Ozone]] which results in decreased expression of ATOSA mRNA (PMID 32699268)
- [Air Pollutants results in increased abundance of [Acrolein co-treated with methacrylaldehyde co-treated with alpha-pinene co-treated with Ozone]] which results in decreased expression of ATOSB mRNA (PMID 32699268)
- [Air Pollutants results in increased abundance of Ozone] which affects the expression of ATOSB mRNA (PMID 35430440)
- [Air Pollutants results in increased abundance of Particulate Matter] which results in decreased expression of ATOX1 mRNA (PMID 38156290)
- [Air Pollutants results in increased abundance of Particulate Matter] which results in decreased expression of ATP10D mRNA (PMID 37586242)
- [Air Pollutants results in increased abundance of Ozone] which affects the expression of ATP11A mRNA (PMID 35430440)
- [Air Pollutants results in increased abundance of Ozone] which affects the methylation of ATP11A gene (PMID 35835166)
- [Air Pollutants results in increased abundance of Particulate Matter] which affects the expression of ATP11A mRNA (PMID 35248564)
- [Air Pollutants results in increased abundance of Particulate Matter] which results in increased expression of ATP11A mRNA (PMID 37586242)
- [Air Pollutants results in increased abundance of Particulate Matter] which results in decreased expression of ATP13A1 mRNA (PMID 38156290)
- [Smoke results in increased abundance of Air Pollutants] which results in increased expression of ATP13A1 mRNA (PMID 38245732)
- [Air Pollutants results in increased abundance of [Acrolein co-treated with methacrylaldehyde co-treated with alpha-pinene co-treated with Ozone]] which results in increased oxidation of ATP13A2 mRNA (PMID 32699268)
- [Smoke results in increased abundance of Air Pollutants] which results in increased expression of ATP13A2 mRNA (PMID 38245732)
- [Air Pollutants results in increased abundance of Ozone] which affects the expression of ATP1A1 mRNA (PMID 35430440)
- [Air Pollutants results in increased abundance of Nitrogen Dioxide] which results in decreased methylation of ATP1A1-AS1 gene (PMID 28843141)
- [Air Pollutants results in increased abundance of Particulate Matter] which results in increased expression of ATP1A3 mRNA (PMID 37586242)
- [Air Pollutants results in increased abundance of [Particulate Matter co-treated with Nitrogen Dioxide]] which affects the expression of ATP1B1 mRNA (PMID 35091019)
- [[Coal results in increased abundance of Smoke] which results in increased abundance of Air Pollutants] which results in decreased expression of ATP1B3 mRNA (PMID 26468118)
- [Air Pollutants results in increased abundance of [Acrolein co-treated with methacrylaldehyde co-treated with alpha-pinene co-treated with Ozone]] which results in decreased expression of ATP2A2 mRNA (PMID 32699268)
- [Air Pollutants results in increased abundance of Ozone] which affects the expression of ATP2A2 mRNA (PMID 35430440)
- [Air Pollutants results in increased abundance of Particulate Matter] which results in increased expression of ATP2A3 mRNA (PMID 37586242)
- [Air Pollutants results in increased abundance of Ozone] which affects the expression of ATP2B1 mRNA (PMID 35430440)
- [Air Pollutants results in increased abundance of Particulate Matter analog] which results in increased expression of ATP2B1 mRNA (PMID 38156290)
- [Air Pollutants results in increased abundance of Particulate Matter] which results in decreased expression of ATP2B1 mRNA (PMID 37586242)
- [Air Pollutants results in increased abundance of Particulate Matter] which results in increased expression of ATP2B1 mRNA (PMID 38156290)
- [Air Pollutants results in increased abundance of [Acrolein co-treated with methacrylaldehyde co-treated with alpha-pinene co-treated with Ozone]] which results in increased oxidation of ATP2B4 mRNA (PMID 32699268)
- [Air Pollutants results in increased abundance of Particulate Matter analog] which results in decreased expression of ATP2B4 mRNA (PMID 38156290)
- [Air Pollutants results in increased abundance of Particulate Matter] which results in decreased expression of ATP2B4 mRNA (PMID 38156290)
- [Air Pollutants results in increased abundance of [Acrolein co-treated with methacrylaldehyde co-treated with alpha-pinene co-treated with Ozone]] which results in increased oxidation of ATP2C1 mRNA (PMID 32699268)
- [Air Pollutants results in increased abundance of Particulate Matter] which results in decreased expression of ATP2C1 mRNA (PMID 37586242)
- [Air Pollutants results in increased abundance of Particulate Matter] which results in decreased expression of ATP5F1A mRNA (PMID 38156290)
- [Air Pollutants results in increased abundance of Particulate Matter] which results in decreased expression of ATP5F1B mRNA (PMID 37586242)
- [Air Pollutants results in increased abundance of [Acrolein co-treated with methacrylaldehyde co-treated with alpha-pinene co-treated with Ozone]] which results in increased expression of ATP5F1D mRNA (PMID 32699268)
- [Air Pollutants results in increased abundance of Particulate Matter analog] which results in decreased expression of ATP5F1D mRNA (PMID 38156290)
- [Air Pollutants results in increased abundance of Particulate Matter] which results in decreased expression of ATP5F1D mRNA (PMID 38156290)
- [Air Pollutants results in increased abundance of Particulate Matter] which results in decreased expression of ATP5IF1 mRNA (PMID 37586242)
- [Air Pollutants results in increased abundance of Particulate Matter] which results in decreased expression of ATP5MC1 mRNA (PMID 38156290)
- [Air Pollutants results in increased abundance of Particulate Matter] which affects the methylation of ATP5MC2 gene (PMID 35835166)
- [Air Pollutants results in increased abundance of Particulate Matter] which results in decreased expression of ATP5MC3 mRNA (PMID 37586242, 38156290)
- [Smoke results in increased abundance of Air Pollutants] which results in decreased expression of ATP5MC3 mRNA (PMID 38245732)
- [Air Pollutants results in increased abundance of Particulate Matter] which results in decreased expression of ATP5ME mRNA (PMID 38156290)
